Candidate Homo sapiens genes, from OCR of the figure and alias matching: SKP2, MCM3, ORC2, ORC6, MCM7, SMAD2, SMAD3, SMAD4, CDK2, E2F1, CDX2, CYC1, CDC6, MDM2, PCNA, CDK7, CDC45, CDC7, DBF4, HP, BUB1, MYT1, BUB3, SMC3, STAG1, STAG2, CDC20, CDH1

Caption: The cell cycle pathway in KEGG. Red borders represent genes mapped to the subpathway from GSE68465. Key subpathway region is shown in red ellipse.
Paper: Identification and Functional Analysis of Individual-Specific Subpathways in Lung Adenocarcinoma. Jingya Fang, et al. Genes (Basel). 2022 Jul;13(7):1122. PMC9315518, F10
Pathway figure: Identification and Functional Analysis of Individual-Specific Subpathways in Lung Adenocarcinoma
